Organism: Pseudomonas aeruginosa PAO1
Location: Cytoplasmic Membrane
General function: peptidyl-amino acid modification
Specific function: catalytic activity

Protein: lipopolysaccharide biosynthetic protein LpxO2 lipopolysaccharide biosynthetic protein Lpx02 (lpxO2, PA0936)